DTTP biosynthesis in Wolinella succinogenes (strain ATCC 29543 / DSM 1740 / CCUG 13145 / JCM 31913 / LMG 7466 / NCTC 11488 / FDC 602W) (Vibrio succinogenes)

Class: Pyrimidine metabolism

Member: Flavin-dependent thymidylate synthase, gene thyX (WS2228), UniProt Q7MQK8, EC 2.1.1.148
  dUMP + (6R)-5,10-methylene-5,6,7,8-tetrahydrofolate + NADPH + H(+) = dTMP + (6S)-5,6,7,8-tetrahydrofolate + NADP(+) [RHEA:29043]
  Cofactors: FAD
  Evidence for the pathway: by sequence model
